Molecular mechanisms of guidance cues
How Growth Cones Sense Extracellular Cues and Drive Neuronal Migration. Takahiro Kanzawa, et al. Bioessays. 2025 Aug 15;47(10). PMC12455274, F3

Molecular mechanisms of guidance cues. (a) Netrin 1 signaling. Netrin 1 bound DCC homodimers activate Rac and Cdc42. The activated Rac promotes Arp2/3‐mediated lamellipodial protrusion. Conversely, Netrin 1‐bound UNC5 activates RhoA, leading to axon repulsion. (b) Slit signaling. Slit binds to Robo and inactivates Cdc42 or stimulates Rac activity, which leads to actin depolymerization and repulsion. (c) Semaphorin signaling. The C‐terminal PDZ‐binding motif of Plexin interacts with Rho GEF, and semaphorin activation induces RhoA‐mediated repulsion. Activated RhoA promotes MLC phosphorylation via ROCK and triggers actomyosin bundle formation. RhoA via ROCK also activates LIMK and inhibits actin depolymerization. Plexin‐B1 also inhibits Rac by competing with PAK, which results in a repulsive effect. (d) Shh signaling. Shh binds to Boc and Ptch1, activating Smo and Src family kinases (SFKs). SFKs phosphorylate ZBP1, which then translocates to the nucleus, where it binds to corepressors and coactivators to regulate the transcription of specific target genes, ultimately enabling polarized actin polymerization. (e) BMP signaling. BMP induces attraction by regulating actin dynamics via ADF/Cofilin through LIMK and SSH phosphatase. Phosphorylated Smad recruits Smad4 and translocates to the nucleus, where it binds to corepressors and coactivators to regulate the transcription of specific target genes. (f) Wnt signaling. In the Wnt/Ca2⁺ pathway, calcium influx activates CaMKII, leading to a repulsive effect on the growth cone by regulating the reorganization of dynamic microtubules. The Wnt/PCP pathway, mediated by Frizzled and Dvl2, utilizes Rho family GTPases to regulate cytoskeletal rearrangements. In the Wnt/β‐catenin pathway, Wnt signaling inhibits GSK3β‐mediated β‐catenin degradation, allowing its nuclear accumulation and activation of target gene transcription. (g) CSPG signaling. Receptors for CSPGs are PTPσ, Nogo receptors, and Contactin 1. When CSPGs bind to PTPσ, they promote the dephosphorylation of its substrates, such as Cortactin. This leads to the inhibition of actin polymerization. (h) Nogo/MAG signaling. Nogo and MAG inhibit axonal outgrowth by activating the NgR signaling pathway. NgR functions together with co‐receptors, LINGO1/p75NTR/TROY, and activates RhoA, which leads to growth cone collapse. LOTUS binds to NgR1 and antagonizes Nogo‐NgR signaling. (i) Ephrin signaling. Eph forward signaling involves Ephexin, which connects Eph receptors to Rho GTPases, inducing growth cone collapse via RhoA‐ROCK. Reverse signaling by Ephrin‐B occurs when SH2 domain‐containing proteins, such as Grb4, bind to its phosphorylated tyrosine residues, activating FAK and promoting attraction. ADF, actin depolymerizing factor; Arp2/3, actin‐related protein 2/3 complex; BMP, bone morphogenetic protein; CaMKII, calcium/calmodulin‐dependent protein kinase II; Cdc42, cell division control protein 42 homolog; CSPGs, chondroitin sulfate proteoglycans; Dvl2, Dishevelled segment polarity protein 2; FAK, focal adhesion kinase; LINGO 1, Leucine‐rich repeat and Ig domain containing 1; MTs, microtubules; NgR, Nogo receptor; Nogo, neurite outgrowth inhibitor; N‐WASP, Neural Wiskott‐Aldrich syndrome protein; PCP, planar cell polarity; p75NTR, p75 neurotrophin receptor; PTPσ, protein tyrosine phosphatase sigma; Rac, Ras‐related C3 botulinum toxin substrate; SFKs, Src family kinases; Smad, mothers against decapentaplegic homolog; TROY, Tumor necrosis factor receptor superfamily, member 19; SSH, slingshot; UNC5, uncoordinated 5; ZBP1, zip code‐binding protein 1

Possible Homo sapiens genes, matched automatically to the figure's text: DCC, DSCAM, RHOA, CDC42, SHH, BOC, PTCH1, ZBP1, SMO, DVL2, CTNNB1, RYK, MAG, LINGO1, DAB1
Possible Mus musculus genes, matched automatically to the figure's text: Dcc, Dscam, Rhoa, Cdc42, Shh, Boc, Ptch1, Zbp1, Smo, Dvl2, Ctnnb1, Ryk, Mag, Dab1
